Fur regulon
Clostridium nexile DSM 1787, RegPrecise 3

Biological process: Iron homeostasis
Effector: Iron ion, (Fe2+)
Regulator family: FUR
Regulator locus tag: CLONEX_01963
Regulog: Fur - Clostridia-3
Regulator type: Transcription factor
Regulation mode: repressor
Size: 10 genes in 3 operons
Method: comparative genomics reconstruction; positions are relative to the first gene's start codon

Regulated operons:
Operon PF12672-PF00258-PF10087
  Site: TTGGAGAAAAATTTTCATT at -275 (score 4.7)
  PF12672 (CLONEX_01942): Protein of unknown function (DUF3793)
  PF00258 (CLONEX_01941): Flavodoxins
  PF10087 (CLONEX_01940): Uncharacterized protein conserved in bacteria (DUF2325)
Operon BACPEC_02635-feoA-feoB-CLONEX_01964-fur
  Site: AATGAAATTGTTTATCATT at -39 (score 5.4)
  BACPEC_02635 (CLONEX_01967): hypothetical protein
  feoA (CLONEX_01966): Ferrous iron transport protein A
  feoB (CLONEX_01965): Ferrous iron transport protein B
  CLONEX_01964: hypothetical protein
  fur (CLONEX_01963): Transcriptional regulator for iron transport and metabolism, Fur family
Operon BACPEC_03058-COG2217
  Site: AATGATAAAATTTATCGAT at -92 (score 5.7)
  BACPEC_03058 (CLONEX_01962): hypothetical protein
  COG2217 (CLONEX_01961): Cation transporting ATPase
